SLC41A1
Organism: Homo sapiens
Identifier: Q8IVJ1
Protein name: Solute carrier family 41 member 1

Regulation collected from pathway and interaction resources:
- AR (Androgen receptor) regulates transcription of SLC41A1 [HTRIdb; PMID 20610535]
- E2F4 (Transcription factor E2F4) regulates transcription of SLC41A1 [HTRIdb; PMID 17531812]
- STAT6 (Signal transducer and activator of transcription 6) regulates transcription of SLC41A1 [PAZAR; PMID 21828071]

Intercellular roles and location: cell surface, extracellular, intracellular, plasma membrane, receptor, transmembrane, transporter